Reaction: L-Alanyl-L-histidine <-> L-Alanyl-D-histidine (SABIO-RK)
MetaNetX Reaction: MNXR131001

Thermotoga maritima: Acting on amino acids and derivatives (EC 5.1.1), TM_0006 (Q9WXM1). Source: Discovery of a dipeptide epimerase enzymatic function guided by homology modeling and virtual screening (PMID 19000819).
  L-Alanyl-L-histidine => L-Alanyl-D-histidine; rate law Michaelis-Menten; recombinant; pH 7.5, 28 °C; kcat/Km(L-Alanyl-L-histidine) 1.3e+04 ± 5700 M^-1 s^-1, kcat 60 ± 4.9 s^-1, Km(L-Alanyl-L-histidine) 0.0053 ± 0.0024 M